# SCH-23390
Type: synthetic organic

Targets:
D1 receptor [DRD1] (antagonist, family selective; pKi 7.4-9.5; human; PMID 1826762, 7525564)
D5 receptor [DRD5] (antagonist, family selective; pKi 7.5-9.5; human; PMID 1826762)
Kir2.3 [KCNJ4] (channel blocker, antagonist; human; PMID 12065762)
Kir3.2 [KCNJ6] (gating inhibitor, antagonist; pIC50 4.1-5.1; human; PMID 12065762)